Relations of Homo sapiens TBCCD1 in Comparative Toxicogenomics Database, through Pathway Commons

TBCCD1 is affected by all-trans-retinoic acid [PMID 33167477]; benzo[a]pyrene [PMID 27901495]; benzo[a]pyrene diol epoxide I [PMID 20382639]; formaldehyde [PMID 20655997]; hydrogen peroxide [PMID 18951874]; paracetamol [PMID 22230336, 33387578]; progesterone [PMID 18070364]; sunitinib [PMID 31533062]; valproic acid [PMID 23179753, 28001369, 29154799].